Regulon: PdxQ regulon
Organism: Streptomyces avermitilis MA-4680
Source: RegPrecise 3
Regulator type: Transcription factor
Size: 2 genes in 2 operons
Method: comparative genomics reconstruction; positions are relative to the first gene's start codon
Biological process: Pyridoxine/pyridoxal homeostasis; Metabolite transport
Effector: Pyridoxal-5-phosphate
Regulator family: GntR/MocR
Regulator locus tag: SAV_6752
Regulog: PdxQ - Streptomycetaceae

Regulated operons:
- pdxQ. Site: AGCGCTATCCT-(15)-AGCGTAGCAGC at -142 (score 8). Genes: pdxQ (SAV_6752): Transcriptional regulator, GntR/MocR family.
- PF00892. Site: GCTGCTACGCT-(15)-AGGATAGCGCT at -16 (score 8). Genes: PF00892 (SAV_6751): Permease of the drug/metabolite transporter (DMT) superfamily.
